Left side:
- a ganglioside GA1 [β-D-galactosyl-(1→3)-N-acetyl-β-D-galactosaminyl-(1→4)-β-D-galactosyl-(1→4)-β-D-glucosyl-(1↔1')-Cer]: CHEBI:88069; formula C30H50N2O23R2, charge 0; SMILES *C(=O)N[C@@H](CO[C@@H]1O[C@H](CO)[C@@H](O[C@@H]2O[C@H](CO)[C@H](O[C@@H]3O[C@H](CO)[C@H](O)[C@H](O[C@@H]4O[C@H](CO)[C@H](O)[C@H](O)[C@H]4O)[C@H]3NC(C)=O)[C@H](O)[C@H]2O)[C@H](O)[C@H]1O)[C@@H](*)O
- CMP-N-acetyl-beta-neuraminate [CMP-N-acetyl-β-neuraminate(2−)]: CHEBI:57812; formula C20H29N4O16P, charge -2; SMILES CC(=O)N[C@H]1[C@H]([C@H](O)[C@H](O)CO)O[C@](OP(=O)([O-])OC[C@H]2O[C@@H](n3ccc(N)nc3=O)[C@H](O)[C@@H]2O)(C(=O)[O-])C[C@@H]1O
Right side:
- a ganglioside GM1b [α-N-acetylneuraminosyl-(2→3)-β-D-galactosyl-(1→3)-N-acetyl-β-D-galactosaminyl-(1→4)-β-D-galactosyl-(1→4)-β-D-glucosyl-(1↔1')-ceramide(1−)]: CHEBI:90151; formula C41H66N3O31R2, charge -1; SMILES [1*][C@@H](O)[C@H](CO[C@@H]1O[C@H](CO)[C@@H](O[C@@H]2O[C@H](CO)[C@H](O[C@@H]3O[C@H](CO)[C@H](O)[C@H](O[C@@H]4O[C@H](CO)[C@H](O)[C@H](O[C@]5(C(=O)[O-])C[C@H](O)[C@@H](NC(C)=O)[C@H]([C@H](O)[C@H](O)CO)O5)[C@H]4O)[C@H]3NC(C)=O)[C@H](O)[C@H]2O)[C@H](O)[C@H]1O)NC([2*])=O
- CMP [cytidine 5'-monophosphate(2−)]: CHEBI:60377; formula C9H12N3O8P, charge -2; SMILES Nc1ccn([C@@H]2O[C@H](COP(=O)([O-])[O-])[C@@H](O)[C@H]2O)c(=O)n1
- H(+) [hydron]: CHEBI:15378; formula H, charge 1; SMILES [H+]
Reaction SMILES (left to right): *C(=O)N[C@@H](CO[C@@H]1O[C@H](CO)[C@@H](O[C@@H]2O[C@H](CO)[C@H](O[C@@H]3O[C@H](CO)[C@H](O)[C@H](O[C@@H]4O[C@H](CO)[C@H](O)[C@H](O)[C@H]4O)[C@H]3NC(C)=O)[C@H](O)[C@H]2O)[C@H](O)[C@H]1O)[C@@H](*)O.[H][C@@]1([C@H](O)[C@H](O)CO)O[C@](OP(=O)([O-])OC[C@H]2O[C@@H](N3C=CC(N)=NC3=O)[C@H](O)[C@@H]2O)(C(=O)[O-])C[C@H](O)[C@H]1NC(C)=O>>[1*][C@@H](O)[C@H](CO[C@@H]1O[C@H](CO)[C@@H](O[C@@H]2O[C@H](CO)[C@H](O[C@@H]3O[C@H](CO)[C@H](O)[C@H](O[C@@H]4O[C@H](CO)[C@H](O)[C@H](O[C@]5(C(=O)[O-])C[C@H](O)[C@@H](NC(C)=O)[C@]([H])([C@H](O)[C@H](O)CO)O5)[C@H]4O)[C@H]3NC(C)=O)[C@H](O)[C@H]2O)[C@H](O)[C@H]1O)NC([2*])=O.NC1=NC(=O)N([C@@H]2O[C@H](COP(=O)([O-])[O-])[C@@H](O)[C@H]2O)C=C1.[H+]
Status: approved, chemically balanced.

Enzymes curated in Swiss-Prot (7 proteins, 4 organisms):
- Homo sapiens (Human): ST3GAL1, CMP-N-acetylneuraminate-beta-galactosamide-alpha-2,3-sialyltransferase 1 (Q11201; physiological direction left-to-right; experimental; PMID:8027041); ST3GAL2, CMP-N-acetylneuraminate-beta-galactosamide-alpha-2,3-sialyltransferase 2 (Q16842; physiological direction left-to-right; experimental; PMID:8920913, PMID:9266697)
- Mus musculus (Mouse): St3gal1, CMP-N-acetylneuraminate-beta-galactosamide-alpha-2,3-sialyltransferase 1 (P54751; physiological direction left-to-right; experimental; PMID:8144500, PMID:8375377, PMID:9184827); St3gal2, CMP-N-acetylneuraminate-beta-galactosamide-alpha-2,3-sialyltransferase 2 (Q11204; physiological direction left-to-right; experimental; PMID:8144500, PMID:9184827)
- Rattus norvegicus (Rat): St3gal2, CMP-N-acetylneuraminate-beta-galactosamide-alpha-2,3-sialyltransferase 2 (Q11205; physiological direction left-to-right; experimental; PMID:8144500)
- Pan troglodytes (Chimpanzee): ST3GAL2, CMP-N-acetylneuraminate-beta-galactosamide-alpha-2,3-sialyltransferase 2 (Q6KB58; physiological direction left-to-right; by similarity); ST3GAL1, CMP-N-acetylneuraminate-beta-galactosamide-alpha-2,3-sialyltransferase 1 (Q6KB59; physiological direction left-to-right; by similarity)

Literature: PMID:8144500, PMID:8180204, PMID:8920913, PMID:12716912, PMID:8288606, PMID:9266697, PMID:8375377

These participants make up RHEA:48244: a ganglioside GA1 + CMP-N-acetyl-beta-neuraminate = a ganglioside GM1b + CMP + H(+)
General form of 1 reaction(s):
- a ganglioside GA1 (d18:1(4E)) + CMP-N-acetyl-beta-neuraminate = a ganglioside GM1b (d18:1(4E)) + CMP + H(+) (RHEA:47560)
